cfz-2
Organism: Caenorhabditis elegans
Protein name: Frizzled-2

Ligands in cell-cell communication lists:
cwn-1 (Protein Wnt-1): listed by Armingol 2022; Wnt signaling; secreted; Wnt to Frizzled; literature supported
cwn-2 (Protein Wnt-2): listed by Armingol 2022; Wnt signaling; secreted; Wnt to Frizzled; literature supported
egl-20: listed by Armingol 2022; Wnt signaling; secreted; Wnt to Frizzled; literature supported
lin-44 (Abnormal cell lineage protein 44): listed by Armingol 2022; Wnt signaling; secreted; Wnt to Frizzled; literature supported
mom-2 (Protein mom-2): listed by Armingol 2022; Wnt signaling; secreted; Wnt to Frizzled; literature supported
sfrp-1: listed by Armingol 2022; Wnt signaling; secreted; Represses activity of cwn-1 and cwn-2 to Frizzled; literature supported